SNAPC4 (small nuclear RNA activating complex, polypeptide 4, 190kDa)
Signalling relations curated in SPIKE. Organism: Homo sapiens.

Member of: SNAPc (complex)
Interacts with: TBP (IP) [PMID 16713569]; ATG16L1 (IP) [PMID 20562859]